Reaction: H2O + furanacryloyl-L-Phe-Gly-Gly <-> Gly-Gly + furanacryloyl-L-Phe (SABIO-RK)
MetaNetX Reaction: MNXR131214

Homo sapiens: peptidyl-dipeptidase A (EC 3.4.15.1), ACE (P12821). Source: Expression and characterization of recombinant human angiotensin I-converting enzyme. Evidence for a C-terminal transmembrane anchor and for a proteolytic processing of the secreted recombinant and plasma enzymes (PMID 1848554).
  furanacryloyl-L-Phe-Gly-Gly + H2O => furanacryloyl-L-Phe + Gly-Gly; activated by NaCl; rate law Michaelis-Menten; recombinant; pH 7.5, 25 °C; Km(furanacryloyl-L-Phe-Gly-Gly) 0.000174 M, concentration(NaCl) 0.3 M, kcat 320 s^-1
Homo sapiens: peptidyl-dipeptidase A (EC 3.4.15.1), ACE (P12821). Source: Identification of N-linked glycosylation sites in human testis angiotensin-converting enzyme and expression of an active deglycosylated form (PMID 9013598).
  furanacryloyl-L-Phe-Gly-Gly + H2O => Gly-Gly + furanacryloyl-L-Phe; tissue testis; rate law Michaelis-Menten; recombinant; pH 7.5, 25 °C; kcat 381.3 s^-1, concentration(unknown compound) 1e-09 to 2e-09 M, Km(furanacryloyl-L-Phe-Gly-Gly) 0.0002 M, concentration(furanacryloyl-L-Phe-Gly-Gly) 2e-05 to 0.002 M
  furanacryloyl-L-Phe-Gly-Gly + H2O => furanacryloyl-L-Phe + Gly-Gly; tissue testis; rate law Michaelis-Menten; recombinant; pH 7.5, 25 °C; concentration(furanacryloyl-L-Phe-Gly-Gly) 2.3e-05 to 0.0023 M, concentration(unknown compound) 1e-09 to 2e-09 M, kcat 341.7 s^-1, Km(furanacryloyl-L-Phe-Gly-Gly) 0.00023 M